Intratumor microbiome in cancer progression: current developments, challenges and future trends
Intratumor microbiome in cancer progression: current developments, challenges and future trends. Jinyan Liu, et al. Biomark Res. 2022;10:37. PMC9153132, F2

Potential molecular mechanisms by which intratumor microbiota promote carcinogenesis. A. Microbiome contributed to the tumorigenesis through inducing DNA damage, Wnt/β-catenin pathway, EMT process, p53 degradation, chronic inflammation and protein translocation. B. The chronic inflammation that induced by intratumor microbiota include cancer-associated inflammation, cancer-associated cytokines and ROS/NS production, inhibited cytotoxic immune cells infiltration and function and enhanced immunosuppressive cells infiltration and polarization

Possible Homo sapiens genes, matched automatically to the figure's text: TIGIT, CTNNB1, FAP, AHR, CDH1, MIR4435-2HG
Possible Mus musculus genes, matched automatically to the figure's text: Tigit, Ctnnb1, Fap, am, Ahr, Cdh1
